UCT943
Type: synthetic organic

Targets:
1. Plasmodium falciparum phosphatidylinositol 4-kinase beta (pIC50 8.3; plasmodium falciparum d6; [3H]-hypoxanthine incorporation; PMID 29941635)
2. Plasmodium falciparum phosphatidylinositol 4-kinase beta (pIC50 8.3; plasmodium falciparum nf54; [3H]-hypoxanthine incorporation; PMID 29941635)
3. Plasmodium falciparum phosphatidylinositol 4-kinase beta (pIC50 8.4; plasmodium falciparum 7g8; [3H]-hypoxanthine incorporation; PMID 29941635)
4. Plasmodium falciparum phosphatidylinositol 4-kinase beta (pIC50 6.9; plasmodium falciparum; Parasite early stage (I-III) gametocyte assay using luciferase reporter line; PMID 29941635)
5. Plasmodium falciparum phosphatidylinositol 4-kinase beta (pIC50 8.4; plasmodium falciparum v1/s; [3H]-hypoxanthine incorporation; PMID 29941635)
6. Plasmodium falciparum phosphatidylinositol 4-kinase beta (pIC50 8.2; plasmodium falciparum dd2; [3H]-hypoxanthine incorporation; PMID 29941635)
7. Plasmodium falciparum phosphatidylinositol 4-kinase beta (pIC50 9.0; plasmodium berghei; Luciferase bioluminescence assay to measure sporozoite invasion (prophylactic activity); PMID 29941635)
8. Plasmodium falciparum phosphatidylinositol 4-kinase beta (pIC50 8.4; plasmodium falciparum hb3; [3H]-hypoxanthine incorporation; PMID 29941635)
9. Plasmodium falciparum phosphatidylinositol 4-kinase beta (pIC50 7.1; plasmodium falciparum; Reports on the functional viability of male and female mature stage V gametocytes; PMID 29941635)
10. Plasmodium falciparum phosphatidylinositol 4-kinase beta (pIC50 7.0; plasmodium falciparum; PMID 29941635)
11. Plasmodium falciparum phosphatidylinositol 4-kinase beta (pIC50 8.3; plasmodium falciparum k1; [3H]-hypoxanthine incorporation; PMID 29941635)
12. Plasmodium falciparum phosphatidylinositol 4-kinase beta (pIC50 8.0; plasmodium cynomolgi; P. cynomolgi assay to assess inhibition of liver stage development (prophylactic activity); PMID 29941635)
13. Plasmodium falciparum phosphatidylinositol 4-kinase beta (pIC50 7.2; plasmodium falciparum; Parasite late stage (IV-V) gametocyte assay using luciferase reporter line; PMID 29941635)